CNOT8 (CCR4-NOT transcription complex, subunit 8)
Signalling relations curated in SPIKE. Organism: Homo sapiens.

Interacts with: CNOT3 (IP) [PMID 16189514, 16778766]; EZR (IP) [PMID 17353931]; CNOT1 (IP) [PMID 16778766, 17353931]; LIPM (IP) [PMID 17353931]; BTG1 (IP) [PMID 16189514]; MCM7 (IP) [PMID 17353931]; CNOT2 (IP) [PMID 16778766]; OTUB1 (IP) [PMID 17353931]; RIN2 (IP) [PMID 17353931]; BTG3 (IP) [PMID 16713569]; CACYBP (IP) [PMID 17353931]; CNOT10 (IP) [PMID 17353931]